Emerging mechanisms and targeted therapy of ferroptosis in cancer
Emerging mechanisms and targeted therapy of ferroptosis in cancer. Haiyan Wang, et al. Mol Ther. 2021 Jul 7;29(7):2185-2208. PMC8261167, F4

The effect of ferroptosis in the tumor microenvironmentFirst, lactate in the tumor microenvironment activates HCAR1 receptors on the cytoplasmic membrane of cells and facilitates the MCT1-mediated uptake of lactate to further deactivate AMPK and downregulate the expression of SREBP1 and its target SCD1, thus inhibiting lipid peroxidation. Second, active CD8+ T cells release IFNγ to inhibit SLC7A11 expression by activating the STAT1 pathway in cancer cells, thereby inducing tumor cell ferroptosis. Third, ferroptotic cell death releases DAMPs (e.g., HMGB1) or lipid oxidation products (e.g., 4HNE) from immune cells via different intracellular signal transduction pathways.

Automatic matches of the figure's words to Homo sapiens gene names (unchecked): HCAR1, IFNG, JAK1, GPX4, SLC7A11, SLC3A2, KRAS, HMGB1, AGER, STAT3, ARG1, TGFB1
